MRPS18B: innate immunity interactions
Curated in InnateDB. Organism: Homo sapiens.

MRPS18B interacts with EWSR1 (physical association). two hybrid pooling approach, PMID 16189514; two hybrid, PMID 16189514
MRPS18B interacts with NFKBIL1 (physical association). anti tag coimmunoprecipitation, embryonic kidney cell line, PMID 17353931; affinity chromatography technology, epithelial cell, embryonic kidney cell line, PMID 17353931